Relations of Homo sapiens TRARG1 in Comparative Toxicogenomics Database, through Pathway Commons
Pathway Commons computed the links between genes from records about chemicals. Many just mean that two genes share a chemical or a treatment in the cited papers.

TRARG1 has its expression controlled by INS [PMID 28628672].
TRARG1 is affected by 3-isobutyl-1-methyl-7H-xanthine [PMID 28628672]; N-methyl-4-phenylpyridinium [PMID 24810058]; all-trans-retinoic acid [PMID 23724009]; aristolochic acid A [PMID 33212167]; benzo[a]pyrene [PMID 27901495]; benzo[e]pyrene [PMID 30157460]; dexamethasone [PMID 25047013, 28628672]; indometacin [PMID 28628672]; methapyrilene [PMID 30157460]; nickel atom [PMID 25583101]; valproic acid [PMID 29154799].